Complex: 6-phosphofructo-2-kinase/fructose-2,6-biphosphatase 2 complex
Organism: Homo sapiens
Complex Portal accession: CPX-1994
Also called: PFK-2:FDPase-2; 6PF-2-K:Fru-2,6-P2ASE cardiac isozyme; PF2K-Pase2 complex
Assembly: Homodimer

Catalyzes the synthesis and degradation of fructose 2,6-bisphosphate, therefore required for both glycolysis and gluconeogenesis. Regulated in the long term at the transcriptional level but the acute reponse is controlled by the phosphorylation state of Ser-32 (By similarity).

Gene Ontology: fructose-2,6-bisphosphate 2-phosphatase activity (GO:0004331); glycolytic process (GO:0006096); 6-phosphofructo-2-kinase activity (GO:0003873); fructose 2,6-bisphosphate metabolic process (GO:0006003); 6-phosphofructo-2-kinase/fructose-2,6-biphosphatase complex (GO:0043540); gluconeogenesis (GO:0006094)

Components:
- PFKFB2 (6-phosphofructo-2-kinase/fructose-2,6-bisphosphatase 2, UniProt O60825), 2 copies

EC: 2.7.1.105, 3.1.3.46
Rhea reactions: RHEA:17289, RHEA:15653
Reactome: R-HSA-71791
Evidence: biological system reconstruction evidence based on inference from background scientific knowledge used in manual assertion (ECO:0005547)
References: PMID 15581487, PMID 27802586